isopenicillin N biosynthesis

Source: MetaCyc pathway diagram

Identifier: PWY-5629

Processes:
1. cys + 3 ATP + H2O + val + L-2-aminoadipate => 3 diphosphate + 3 AMP + 3 H+ + N-[(5S)-5-amino-5-carboxypentanoyl]-L-cysteinyl-D-valine
   catalysed by: δ-(L-α-aminoadipyl)-L-cysteinyl-D-valine synthetase [vacuolar membrane] (needs or is activated by Mg2+ [vacuolar membrane], 4'-phosphopantetheine [vacuolar membrane]) (inhibited by L-dithiothreitol [vacuolar membrane])
2. O2 + N-[(5S)-5-amino-5-carboxypentanoyl]-L-cysteinyl-D-valine => 2 H2O + isopenicillin N
   catalysed by: PcbC (needs or is activated by L-ascorbate) (inhibited by Mn2+, Co2+, β-D-glucose 6-phosphate, pyruvate, Zn2+); isopenicillin N synthase (needs or is activated by glutathione, L-dithiothreitol) (inhibited by 4,4'-dithiodipyridine, N-ethylmaleimide)
